Reaction: NADH + H+ + O2 + 4-Hydroxyphenylacetate <-> NAD+ + H2O + 3,4-Dihydroxyphenylacetate (SABIO-RK)

Acinetobacter baumannii: With reduced flavin or flavoprotein as one donor, and incorporation of one atom of oxygen (EC 1.14.14), C1-hpah (Q6Q271), C2-hpah (Q6Q272). Source: A novel two-protein component flavoprotein hydroxylase (PMID 11683878).
  H+ + O2 + 4-Hydroxyphenylacetate + NADH => 3,4-Dihydroxyphenylacetate + H2O + NAD+; cofactor Riboflavin-5-phosphate
  4-Hydroxyphenylacetate + O2 + NADH + H+ => H2O + NAD+ + 3,4-Dihydroxyphenylacetate; cofactor Riboflavin-5-phosphate
Acinetobacter baumannii: 4-hydroxyphenylacetate 3-monooxygenase (EC 1.14.14.9), C1-hpah (Q6Q271), C2-hpah (Q6Q272). Source: A novel two-protein component flavoprotein hydroxylase (PMID 11683878).
  4-Hydroxyphenylacetate + O2 + NADH + H+ => NAD+ + H2O + 3,4-Dihydroxyphenylacetate; cofactor FAD
  O2 + H+ + 4-Hydroxyphenylacetate + NADH => NAD+ + H2O + 3,4-Dihydroxyphenylacetate; cofactor FAD